Jdp2: innate immunity interactions
Curated in InnateDB. Organism: Mus musculus.

- Jdp2 interacts with App (physical association; App dna). chromatin immunoprecipitation assay, neuroblast, neuroblastoma cell line, PMID 26510981
- Jdp2 interacts with Irf8 (physical association; Jdp2 dna). chromatin immunoprecipitation array, macrophage, ascites, PMID 21731497